CPD-15709 (cpd36209) in ModelSEED biochemistry

formula C6H11O9P, charge -2; SMILES O=C(CO)[C@@H](O)[C@H](O)[C@H](O)COP(=O)([O-])[O-]; InChIKey GSXOAOHZAIYLCY-HSUXUTPPSA-L

Synonyms: 6-O-phosphonato-D-fructose; keto-D-fructose 6-phosphate; D-fructose 6-phosphate dianion

MetaCyc CPD-15709, CPD-24813; ChEBI 57579

Formed in:
- NAD + D-glucitol 6-phosphate <=> NADH + H+ + CPD-15709 (rxn45369, EC 1.1.1.140)
- keto-D-tagatose 6-phosphate <=> CPD-15709 (rxn47827, EC 5.1.3.40)
- Allulose 6-phosphate <=> CPD-15709 (rxn49825)
- H+ [inside] + D-Fructose [outside] + PTSH-PHOSPHORYLATED [inside] <=> Protein-Histidines [inside] + CPD-15709 [inside] (rxn58533)
Consumed in:
- ribose-5-phosphate + CPD-15709 <=> Glyceraldehyde3-phosphate + D-glycero-D-altro-octulose 8-phosphate (rxn41311, EC 2.2.1.-)
- CPD-15709 <=> beta-D-Fructose 6-phosphate (rxn43900)
- L-Glutamate + CPD-15709 <=> 2-Oxoglutarate + 2-amino-2-deoxy-mannitol-6-phosphate (rxn45147)
- Phosphate + CPD-15709 => H2O + Acetylphosphate + D-Erythrose4-phosphate (rxn48739)